HST4 (SGD:S000002599)
Organism: Saccharomyces cerevisiae S288C
Type: Gene Ontology causal activity model

Annotated activities:
- HST4 has histone deacetylase activity, NAD-dependent; input HHT1 [PMID 21401809]
- HST4 acts in replication-born double-strand break repair via sister chromatid exchange [PMID 23357952]
- HST4 acts in short-chain fatty acid metabolic process [PMID 12618394]
- HST4 acts in subtelomeric heterochromatin formation [PMID 7498786]
- HST4 acts in mRNA transcription [PMID 31167142]
- HST4 acts in DNA-templated transcription [PMID 31167142]
- HST4 has zinc ion binding [PMID 30358795]
Other statements:
- HST4 (located in cytoplasm) [PMID 26158509]
- HST4 (located in mitochondrion) [PMID 26158509]
- HST4 (located in nucleus) [PMID 14562095]
- HST4 (located in nucleus) [PMID 26158509]